TIMM8A (translocase of inner mitochondrial membrane 8 homolog A (yeast))
Signalling relations curated in SPIKE. Organism: Homo sapiens.

Interacts with: ADRM1 (IP) [PMID 16990800]; STAM (IP) [PMID 16189514]; TIMM13 (Y2H) [PMID 17145710, 17353931]